Relations of Homo sapiens DARS1 in PathBank, through Pathway Commons
The pairs below are inferred automatically from reactions and complexes. Any citations are for those, not for the pair itself.

DARS1 catalyses a step that follows the step catalysed by AARS1; AARS2; ACSS1; ACSS2; AMPD1; APRT; CARS1; EARS2; ENPP1; EPRS1; FARSA; FARSB; GARS1; GMPS [PMID 7706277, 8089153, 8188258, 23816837]; GOT2; HARS1; HARS2; IARS1; KARS1; LARS1; MARS1; NADSYN1 [PMID 8188258, 12547821]; NUDT5; PAICS; PDE4D.
DARS1 catalyses a step that follows the step catalysed by PRPS1L1; QARS1; RARS1; RARS2; SARS1; SEPHS2; TARS1; TPK1; VARS1; WARS1; WARS2; YARS1.
DARS1 catalyses a step that precedes the step catalysed by AK1; AMPD1 [PMID 1429593, 8052601, 8078941, 8188258, 8449960, 9278442 and 5 more]; APRT; ENPP1; EPRS1; GOT2; PAICS; PRPS1L1; SEPHS2.